Organism: Homo sapiens

Ligands in cell-cell communication lists:
- ADM (Pro-adrenomedullin): listed by NicheNet v2
- CORT (Cortistatin): listed by NicheNet v2
- PENK (Proenkephalin-A): listed by NicheNet v2

Receptor: MRGPRX3
Protein name: Mas-related G protein-coupled receptor member X3